Ortholog: Delta3,5-Delta2,4-dienoyl-CoA isomerase
KEGG ortholog K22587
Symbol: DCI1
EC: 5.3.3.21

## Pathways
Peroxisome (map04146)
Peroxisome - yeast (map04149)

## Functional classification
Enzymes > 5. Isomerases > 5.3  Intramolecular oxidoreductases > 5.3.3  Transposing C=C bonds > 5.3.3.21  Delta3,5-Delta2,4-dienoyl-CoA isomerase

## Genes in model organisms
Saccharomyces cerevisiae (budding yeast): DCI1

## Cross-references
COG: COG1024
GO: 0051750

## References
Geisbrecht BV et al. Preliminary characterization of Yor180Cp: identification of a novel peroxisomal protein of saccharomyces cerevisiae involved in fatty acid metabolism. Biochem Biophys Res Commun 260:28-34 (1999) doi:10.1006/bbrc.1999.0860
